PLXNA1 (plexin A1)
Signalling relations curated in SPIKE. Organism: Homo sapiens.

- Interacts with: PDIA3 (IP) [PMID 17170699]